Ortholog: AraC family transcriptional regulator, reactive chlorine species (RCS)-specific activator of rcl operon
KEGG ortholog K21746
Symbol: rclR

Functional classification:
  KEGG Orthology (KO) > Brite Hierarchies > Protein families: genetic information processing > Transcription factors
  Transcription factors > Prokaryotic type > Helix-turn-helix > AraC family

Genes in model organisms:
  Escherichia coli K-12 MG1655: rclR

Cross-references:
  COG: COG2207

References:
  Parker BW et al. The RclR protein is a reactive chlorine-specific transcription factor in Escherichia coli. J Biol Chem 288:32574-84 (2013) PMID:24078635
